# MALITSKY_MYB29_DN

Organism: Arabidopsis thaliana
Source: PlantGSEA

Down-regulated genes in MYB29 (Table S4 PubmedID:18829985)

In this study, transcriptomics and metabolomics Data were integrated in order to examine the regulation of glucosinolate (GS) biosynthesis in Arabidopsis (Arabidopsis thaliana) and its interface with pathways of primary metabolism. Our genetic material for analyses were transgenic plants overexpressing members of two clades of genes (ALTERED TRYPTOPHAN REGULatION1 [atR1]-like and MYB28-like) that regulate the aliphatic and indole GS biosynthetic pathways (AGs and IGs, respectively). We show that activity of these regulators is not restricted to the metabolic space surrounding GS biosynthesis but is tightly linked to more distal metabolic networks of primary metabolism. This suggests that with similarity to the regulators we have investigated here, other factors controlling pathways of secondary metabolism might also control core pathways of central metabolism. The relatively broad view of transcripts and metabolites altered in transgenic plants overexpressing the different factors underlined novel links of GS metabolism to additional metabolic pathways, including those of jasmonic acid, folate, benzoic acid, and various phenylpropanoids. It also revealed transcriptional and metabolic hubs in the "distal" network of metabolic pathways supplying precursors to GS biosynthesis and that overexpression of the atR1-like clade genes has a much broader effect on the metabolism of indolic compounds than described previously. While the reciprocal, negative cross talk between the methionine and tryptophan pathways that generate GSs in Arabidopsis has been suggested previously, we now show that it is not restricted to AGs and IGs but includes additional metabolites, such as the phytoalexin camalexin. Combining the profiling Data of transgenic lines with gene expression correlation analysis allowed us to propose a model of how the balance in the metabolic network is maintained by the GS biosynthesis regulators. It appears that atR1/MYB34 is an important mediator between the gene activities of the two clades. While it is very similar to the atR1-like clade members in terms of downstream gene targets, its expression is highly correlated with that of the MYB28-like clade members. Finally, we used the unique transgenic plants obtained here to show that AGs are likely more potent deterrents of the whitefly Bemisia tabaci compared with IGs. The influence on insect behavior raises an important question for future investigation of the functional aspect of our initial finding, which pointed to enriched expression of the MYB28-like clade genes in the abaxial domain of the Arabidopsis leaf

Genes (18):
- AT5G43450 (2-oxoglutarate (2OG) and Fe(II)-dependent oxygenase superfamily protein)
- ADT5 (arogenate dehydratase 5)
- MYB122 (myb domain protein 122)
- ASN2 (asparagine synthetase 2)
- MYB51 (myb domain protein 51)
- CYP79B2 (cytochrome P450, family 79, subfamily B, polypeptide 2)
- YUC1 (Flavin-binding monooxygenase family protein)
- AOP1 (2-oxoglutarate (2OG) and Fe(II)-dependent oxygenase superfamily protein)
- CYP79B3 (cytochrome P450, family 79, subfamily B, polypeptide 3)
- TAT3 (tyrosine aminotransferase 3)
- SAM1 (S-adenosylmethionine synthetase 1)
- MOT2 (sulfate transmembrane transporter)
- SULTR3;1 (sulfate transporter 3;1)
- SERAT2;1 (serine acetyltransferase 2;1)
- CYP83B1 (cytochrome P450, family 83, subfamily B, polypeptide 1)
- AT1G03400 (2-oxoglutarate (2OG) and Fe(II)-dependent oxygenase superfamily protein)
- MYB28 (myb domain protein 28)
- MOT1 (molybdate transporter 1)

Authors: Liming Lai and Xijin Ge
Collection: Literature
